# sufinpyrazone
Type: synthetic organic, approved drug

Targets:
FPR1 [FPR1] (antagonist; pIC50 5.0; human; PMID 15964939)
Urate anion exchanger 1 [SLC22A12] (inhibitor, inhibition, selective; pIC50 4.0; human; PMID 17325024)